Organism: Lacticaseibacillus paracasei (strain ATCC 334 / BCRC 17002 / CCUG 31169 / CIP 107868 / KCTC 3260 / NRRL B-441) (Lactobacillus paracasei)

Sub-pathway: D-ribose 5-phosphate from D-ribulose 5-phosphate (non-oxidative stage)
Step 1 of 1: Ribose-5-phosphate isomerase A, gene rpiA (LSEI_2675), UniProt Q034H8, EC 5.3.1.6
  aldehydo-D-ribose 5-phosphate = D-ribulose 5-phosphate [RHEA:14657]
  Evidence for the pathway: by sequence model

Pathway: pentose phosphate pathway (carbohydrate degradation) in Lacticaseibacillus paracasei (strain ATCC 334 / BCRC 17002 / CCUG 31169 / CIP 107868 / KCTC 3260 / NRRL B-441) (Lactobacillus paracasei).
